SB 206553
Mus musculus, Comparative Toxicogenomics Database, MeSH C094868

Interactions in context:
- SB 206553 inhibits the reaction [Isoproterenol results in increased expression of IL1B] (PMID 15302781)
- SB 206553 inhibits the reaction [Isoproterenol results in increased expression of IL6] (PMID 15302781)
- SB 206553 inhibits the reaction [Isoproterenol results in increased expression of TNF] (PMID 15302781)

Effects on cell and tissue processes:
- SB 206553 results in increased positive regulation of retinoic acid receptor signaling pathway, in Embryo, Mammalian, Fibroblasts, Cell Line (PMID 26820057)
